Ano4 (MGI:MGI:2443344)
Organism: Mus musculus
Type: Gene Ontology causal activity model

Annotated activities:
- Ano4 acts causally upstream of or within calcium activated phosphatidylserine scrambling (occurs in fetal thymocyte) [PMID 23532839]
- Ano4 acts causally upstream of or within calcium activated galactosylceramide scrambling (occurs in fetal thymocyte) [PMID 23532839]
- Ano4 acts causally upstream of or within calcium activated phosphatidylcholine scrambling (occurs in fetal thymocyte) [PMID 23532839]
- Ano4 has not intracellularly calcium-gated chloride channel activity; occurs in fetal thymocyte [PMID 23532839]
- Ano4 has not intracellularly calcium-gated chloride channel activity; occurs in experimentally modified cell in vitro [PMID 23532839]
- Ano4 has phospholipid scramblase activity; occurs in fetal thymocyte [PMID 23532839]
- Ano4 has phospholipid scramblase activity; occurs in experimentally modified cell in vitro [PMID 23532839]